Reaction: menaquinol-13 + Acceptor = menaquinone-13 + a reduced two electron carrier
Not balanced or not checked.

The same reaction in each source database:
- MetaCyc: menaquinol-13 + an oxidized electron carrier = menaquinone-13 + a reduced two electron carrier
- ModelSEED: Acceptor + MKH2-13 = MK-13 + Donor-H2

Names: RXN-11162.c

Source identifiers: MetaCyc RXN-11162, ModelSEED rxn21448
MetaNetX MNXR116749
